Curated chemical-gene interactions, Comparative Toxicogenomics Database
Organism: Rattus norvegicus

The compound results in increased expression of mRNA:
- Fosb (PMID 8714707)

The compound results in increased expression of protein:
- Fosb (PMID 8714707)

Compound: CY 208-243 (MeSH C054531)
